MIR873 (Homo sapiens): relations recorded in Comparative Toxicogenomics Database
Gene-to-gene relations here were derived automatically, often by joining two papers through a shared chemical. They need not mean that one gene acts on the other.

MIR873 has its expression controlled by TDRG1 [PMID 35524977].
MIR873 is affected by doxorubicin [PMID 35524977].